MTE1 (SGD:S000003274)
Organism: Saccharomyces cerevisiae S288C
Type: Gene Ontology causal activity model

Annotated activities:
- MTE1 has enzyme activator activity; input MPH1 [PMID 26966248]
- MTE1 acts in negative regulation of telomere maintenance [PMID 26966248]
Other statements:
- MTE1 (located in chromosome, telomeric region) [PMID 26966248]
- MTE1 (located in cytoplasm) [PMID 14562095]
- MTE1 (located in nucleus) [PMID 14562095]
- MTE1 (located in site of double-strand break) [PMID 26966248]